EC 2.4.1.1: glycogen phosphorylase (BRENDA) (part 9 of 10)
Reaction: [(1->4)-alpha-D-glucosyl]n + phosphate = [(1->4)-alpha-D-glucosyl]n-1 + alpha-D-glucose 1-phosphate

Cheng, K.; Liu, J.; Sun, H.; Xie, J. Synthesis of oleanolic acid dimers as inhibitors of glycogen phosphorylase (2010), Chem. Biodivers., 7, 690-697.
Organisms: Oryctolagus cuniculus
Natural substrates and products: [(1->4)-alpha-D-glucosyl]n + phosphate <=> [(1->4)-alpha-D-glucosyl]n-1 + alpha-D-glucose 1-phosphate
Substrates and products: the catalytic site binds glucose 1-phosphate, glycogen, glucose, and glucose analogues
Metals and ions: Mg2+ (activates)
Activators (+): AMP (binds at the allosteric site)
Inhibitors (-): (3beta,3'beta)-3,3'-[hexane-1,6-diylbis(1H-1,2,3-triazole-1,4-diylmethanediyloxy)]bisolean-12-en-28-oic acid; alpha-D-glucose 6-phosphate (binds at the allosteric site); bis(6-([(3beta)-3-hydroxy-28-oxoolean-12-en-28-yl]oxy)hexyl) (2R)-2-hydroxybutanedioate; Caffeine; hexane-1,6-diylbis(1H-1,2,3-triazole-1,4-diylmethanediyl) (3beta,3'beta)-bis(3-hydroxyolean-12-en-28-oate); iminobis[ethane-2,1-diylimino(3beta)-28-oxoolean-12-ene-28,3-diyl]diacetate; the purine inhibitory site binds purine derivatives as well as pentacyclic triterpenes. Synthesis and inhibitory potencies of triazole-linked oleanolic acid dimers as enzyme inhibitors, overview. No inhibition by hexane-1,6-diyl(3beta,3'beta)-bis(3-hydroxyolean-12-en-28-oate) and dibenzyl (3beta,3'beta)-3,3'-[hexane-1,6-diylbis(1H-1,2,3-triazole-1,4-diylmethanediyloxy)]bisolean-12-en-28-oate; oleanolic acid (a naturally existing pentacyclic triterpene)
IC50: 0.00259 mM for (3beta,3'beta)-3,3'-[hexane-1,6-diylbis(1H-1,2,3-triazole-1,4-diylmethanediyloxy)]bisolean-12-en-28-oic acid (pH 7.2, 22°C); 0.00325 mM for iminobis[ethane-2,1-diylimino(3beta)-28-oxoolean-12-ene-28,3-diyl]diacetate (pH 7.2, 22°C); 0.0123 mM for bis(6-([(3beta)-3-hydroxy-28-oxoolean-12-en-28-yl]oxy)hexyl) (2R)-2-hydroxybutanedioate (pH 7.2, 22°C); 0.0207 mM for hexane-1,6-diylbis(1H-1,2,3-triazole-1,4-diylmethanediyl) (3beta,3'beta)-bis(3-hydroxyolean-12-en-28-oate) (pH 7.2, 22°C); 0.1023 mM for Caffeine (pH 7.2, 22°C)
Source tissue: muscle
pH optimum: 7.2 (assay at)
Temperature optimum: 22 °C (assay at)
Names used: glycogen phosphorylase a; GPA

Liang, Z.; Zhang, L.; Li, L.; Liu, J.; Li, H.; Zhang, L.; Chen, L.; Cheng, K.; Zheng, M.; Wen, X.; Zhang, P.; Hao, J.; Gong, Y.; Zhang, X.; Zhu, X.; Chen, J.; Liu, H.; Jiang, H.; Luo, C.; Sun, H. Identification of pentacyclic triterpenes derivatives as potent inhibitors against glycogen phosphorylase based on 3D-QSAR studies (2011), Eur. J. Med. Chem., 46, 2011-2021.
Organisms: Oryctolagus cuniculus
Natural substrates and products: [(1->4)-alpha-D-glucosyl]n + phosphate <=> [(1->4)-alpha-D-glucosyl]n-1 + alpha-D-glucose 1-phosphate
Metals and ions: Mg2+ (activates)
Inhibitors (-): (2alpha)-3-hydroxyolean-12-en-28-oic acid; (2alpha,3beta)-2,3-bis(acetyloxy)olean-12-en-28-oic acid; (2alpha,3beta)-2,3-bis(butanoyloxy)olean-12-en-28-oic acid; (2alpha,3beta)-2,3-bis(propanoyloxy)olean-12-en-28-oic acid; (2beta)-2-hydroxyurs-12-en-28-oic acid; (2beta)-3-hydroxyolean-12-en-28-oic acid; (2beta,3alpha)-2,3-dihydroxyolean-12-en-28-oic acid; (2beta,3alpha)-2,3-dihydroxyurs-12-en-28-oic acid; (2Z)-2-(hydroxyimino)olean-12-en-28-oic acid; (2Z)-2-(hydroxyimino)urs-12-en-28-oic acid; (3beta)-28-[(2-[[2-(acetylamino)ethyl]amino]ethyl)amino]-28-oxoolean-12-en-3-yl acetate; (3beta)-3-[[(4-[[(phenylacetyl)oxy]methyl]-1H-1,2,3-triazol-1-yl)acetyl]oxy]olean-12-en-28-oic acid; (3beta,12alpha,13xi)-3,12-dihydroxyoleanan-28-oic acid; (3beta,3'beta)-3,3'-[hexane-1,6-diylbis(1H-1,2,3-triazole-1,4-diylmethanediyloxy)]bisolean-12-en-28-oic acid; (4aS,6aS,6bR,8aR,14aR,14bR,16bS)-2,2,6a,6b,9,9,14a-heptamethyl-1,3,4,5,6,6a,6b,7,8,8a,9,14,14a,14b,15,16b-hexadecahydrochryseno[1,2-g]quinoxaline-4a(2H)-carboxylic acid; (6aS,6bR,8aR,16aR,16bR,18bS)-2,2,6a,6b,9,9,16a-heptamethyl-1,3,4,5,6,6a,6b,7,8,8a,9,16,16a,16b,17,18b-hexadecahydrochryseno[1,2-b]phenazine-4a(2H)-carboxylic acid; 1-[6-(acetyloxy)hexyl] 4-(7-[[(3beta)-3-hydroxy-28-oxoolean-12-en-28-yl]oxy]heptyl) (2R)-2-hydroxybutanedioate; 2,3,4,6-tetra-O-acetyl-1-O-[(2alpha,3beta)-2,3-dihydroxy-28-oxoolean-12-en-28-yl]-beta-D-glucopyranose; 2-(phenylamino)ethyl (3beta)-3-hydroxyurs-12-en-28-oate; 2-bromoethyl (2beta)-2-hydroxyolean-12-en-28-oate; 2-bromoethyl (3beta)-3-hydroxyurs-12-en-28-oate; 2-ethoxy-2-oxoethyl (2beta)-2-hydroxyolean-12-en-28-oate; 2-oxours-12-en-28-oic acid; 2-[(2R)-3,4-dihydroxy-5-oxo-2,5-dihydrofuran-2-yl]-2-hydroxyethyl (1S,2R,4aS,6aS,6bR,8aR,10S,12aR,12bR,14bS)-10-(acetyloxy)-1,2,6a,6b,9,9,12a-heptamethyl-1,3,4,5,6,6a,6b,7,8,8a,9,10,11,12,12a,12b,13,14b-octadecahydropicene-4a(2H)-carboxylate; 2-[(2R)-3,4-dihydroxy-5-oxo-2,5-dihydrofuran-2-yl]-2-hydroxyethyl (4aS,6aS,6bR,8aR,10S,12aR,12bR,14bS)-10-(acetyloxy)-2,2,6a,6b,9,9,12a-heptamethyl-1,3,4,5,6,6a,6b,7,8,8a,9,10,11,12,12a,12b,13,14b-octadecahydropicene-4a(2H)-carboxylate; 6-(butylamino)hexyl (3beta)-3-hydroxyolean-12-en-28-oate; 6-aminohexyl (3beta)-3-hydroxyolean-12-en-28-oate; 6-[(4-methylphenyl)amino]hexyl (3beta)-3-hydroxyolean-12-en-28-oate; benzyl (2beta)-2-hydroxyolean-12-en-28-oate; benzyl (2beta)-2-hydroxyurs-12-en-28-oate; benzyl (2beta,3alpha)-2,3-dihydroxyolean-12-en-28-oate; benzyl (2beta,3alpha)-2,3-dihydroxyurs-12-en-28-oate; benzyl (2Z)-2-(hydroxyimino)olean-12-en-28-oate; benzyl (2Z)-2-(hydroxyimino)urs-12-en-28-oate; benzyl (3beta)-3-[(pyridinium-1-ylacetyl)oxy]olean-12-en-28-oate chloride; benzyl (3beta)-3-[([4-[(4-[(2S)-2-[(tert-butoxycarbonyl)amino]-3-methoxy-3-oxopropyl]phenoxy)methyl]-1H-1,2,3-triazol-1-yl]acetyl)oxy]olean-12-en-28-oate; benzyl (3beta)-3-[([4-[(dodecanoyloxy)methyl]-1H-1,2,3-triazol-1-yl]acetyl)oxy]olean-12-en-28-oate; benzyl (3beta)-3-[[(4-[[(phenylacetyl)oxy]methyl]-1H-1,2,3-triazol-1-yl)acetyl]oxy]olean-12-en-28-oate; benzyl (3beta,12alpha,13xi)-3,12-dihydroxyoleanan-28-oate; benzyl (3beta,12beta,13xi)-3,12-dihydroxyoleanan-28-oate; benzyl 2-oxoolean-12-en-28-oate; benzyl 2-oxours-12-en-28-oate; benzyl 3beta-(2-(diethylamino)acetoxy)olean-12-en-28-oate; benzyl 3beta-(2-azidoacetoxy)olean-12-en-28-oate; benzyl 3beta-(2-chloroacetoxy)olean-12-en-28-oate; benzyl 3beta-(4-aminobenzoyloxy)olean-12-en-28-oate; benzyl 3beta-(4-nitrobenzoyloxy)olean-12-en-28-oate; butyl (2beta)-2-hydroxyolean-12-en-28-oate; ethyl (2beta)-2-hydroxyolean-12-en-28-oate; methyl (2beta)-2-hydroxyolean-12-en-28-oate; methyl (2S)-[[(2alpha,3beta)-2,3-bis(acetyloxy)-28-oxours-12-en-28-yl]amino](4-hydroxyphenyl)ethanoate; methyl (2S)-[[(2alpha,3beta)-2,3-bis(acetyloxy)-28-oxours-12-en-28-yl]amino](phenyl)ethanoate; methyl 6-deoxy-6-[4-([[(3beta)-3-hydroxy-28-oxoolean-12-en-28-yl]oxy]methyl)-1H-1,2,3-triazol-1-yl]-alpha-D-glucopyranoside; evaluation of pentacyclic triterpenes as a class of inhibitors against glycogen phosphorylase, by receptor-based comparative molecular field analysis, and comparative molecular similarity analysis to investigate the quantitative structure-activity relationships of 106 compounds, detailed overview
Inhibitors (-): prop-2-en-1-yl (2beta)-2-hydroxyolean-12-en-28-oate; propyl (2beta)-2-hydroxyolean-12-en-28-oate; [1-(6-[4-[(acetyloxy)methyl]-1H-1,2,3-triazol-1-yl]hexyl)-1H-1,2,3-triazol-4-yl]methyl (3b)-3-hydroxyolean-12-en-28-oate
IC50: kinetics of inhibition of the forward reaction; 0.0011 mM for (2beta,3alpha)-2,3-dihydroxyurs-12-en-28-oic acid (pH 7.2, 22°C); 0.00114 mM for methyl 6-deoxy-6-[4-([[(3beta)-3-hydroxy-28-oxoolean-12-en-28-yl]oxy]methyl)-1H-1,2,3-triazol-1-yl]-alpha-D-glucopyranoside (pH 7.2, 22°C); 0.00125 mM for benzyl (2beta,3alpha)-2,3-dihydroxyurs-12-en-28-oate (pH 7.2, 22°C); 0.00153 mM for 2-[(2R)-3,4-dihydroxy-5-oxo-2,5-dihydrofuran-2-yl]-2-hydroxyethyl (1S,2R,4aS,6aS,6bR,8aR,10S,12aR,12bR,14bS)-10-(acetyloxy)-1,2,6a,6b,9,9,12a-heptamethyl-1,3,4,5,6,6a,6b,7,8,8a,9,10,11,12,12a,12b,13,14b-octadecahydropicene-4a(2H)-carboxylate (pH 7.2, 22°C); 0.00213 mM for benzyl 3beta-(4-aminobenzoyloxy)olean-12-en-28-oate (pH 7.2, 22°C); 0.00223 mM for 2-[(2R)-3,4-dihydroxy-5-oxo-2,5-dihydrofuran-2-yl]-2-hydroxyethyl (4aS,6aS,6bR,8aR,10S,12aR,12bR,14bS)-10-(acetyloxy)-2,2,6a,6b,9,9,12a-heptamethyl-1,3,4,5,6,6a,6b,7,8,8a,9,10,11,12,12a,12b,13,14b-octadecahydropicene-4a(2H)-carboxylate (pH 7.2, 22°C); 0.0026 mM for (3beta,3'beta)-3,3'-[hexane-1,6-diylbis(1H-1,2,3-triazole-1,4-diylmethanediyloxy)]bisolean-12-en-28-oic acid (pH 7.2, 22°C); 0.0031 mM for (3beta,12alpha,13xi)-3,12-dihydroxyoleanan-28-oic acid (pH 7.2, 22°C); 0.0032 mM for benzyl 2-oxoolean-12-en-28-oate (pH 7.2, 22°C); 0.00325 mM for (3beta)-28-[(2-[[2-(acetylamino)ethyl]amino]ethyl)amino]-28-oxoolean-12-en-3-yl acetate (pH 7.2, 22°C); 0.0042 mM for benzyl (2beta)-2-hydroxyolean-12-en-28-oate (pH 7.2, 22°C); 0.00535 mM for benzyl (3beta,12beta,13xi)-3,12-dihydroxyoleanan-28-oate (pH 7.2, 22°C); 0.00539 mM for benzyl (3beta)-3-[(pyridinium-1-ylacetyl)oxy]olean-12-en-28-oate chloride (pH 7.2, 22°C); 0.00625 mM for (2beta,3alpha)-2,3-dihydroxyolean-12-en-28-oic acid (pH 7.2, 22°C); 0.0065 mM for benzyl (3beta,12alpha,13xi)-3,12-dihydroxyoleanan-28-oate (pH 7.2, 22°C); 0.00669 mM for benzyl (2beta,3alpha)-2,3-dihydroxyolean-12-en-28-oate (pH 7.2, 22°C); 0.0078 mM for benzyl (3beta)-3-[([4-[(dodecanoyloxy)methyl]-1H-1,2,3-triazol-1-yl]acetyl)oxy]olean-12-en-28-oate (pH 7.2, 22°C); 0.01025 mM for 2-bromoethyl (3beta)-3-hydroxyurs-12-en-28-oate (pH 7.2, 22°C); 0.0105 mM for (2alpha,3beta)-2,3-bis(propanoyloxy)olean-12-en-28-oic acid (pH 7.2, 22°C); 0.0112 mM for methyl (2S)-[[(2alpha,3beta)-2,3-bis(acetyloxy)-28-oxours-12-en-28-yl]amino](4-hydroxyphenyl)ethanoate (pH 7.2, 22°C); 0.0123 mM for 1-[6-(acetyloxy)hexyl] 4-(7-[[(3beta)-3-hydroxy-28-oxoolean-12-en-28-yl]oxy]heptyl) (2R)-2-hydroxybutanedioate (pH 7.2, 22°C); 0.0126 mM for 6-(butylamino)hexyl (3beta)-3-hydroxyolean-12-en-28-oate (pH 7.2, 22°C); 0.0126 mM for benzyl 3beta-(2-chloroacetoxy)olean-12-en-28-oate (pH 7.2, 22°C); 0.0127 mM for benzyl 3beta-(2-azidoacetoxy)olean-12-en-28-oate (pH 7.2, 22°C); 0.0131 mM for (2Z)-2-(hydroxyimino)olean-12-en-28-oic acid (pH 7.2, 22°C); 0.0133 mM for (2alpha,3beta)-2,3-bis(acetyloxy)olean-12-en-28-oic acid (pH 7.2, 22°C); 0.0138 mM for butyl (2beta)-2-hydroxyolean-12-en-28-oate (pH 7.2, 22°C); 0.014 mM for (6aS,6bR,8aR,16aR,16bR,18bS)-2,2,6a,6b,9,9,16a-heptamethyl-1,3,4,5,6,6a,6b,7,8,8a,9,16,16a,16b,17,18b-hexadecahydrochryseno[1,2-b]phenazine-4a(2H)-carboxylic acid (pH 7.2, 22°C); 0.0141 mM for 6-aminohexyl (3beta)-3-hydroxyolean-12-en-28-oate (pH 7.2, 22°C); 0.0147 mM for (2Z)-2-(hydroxyimino)urs-12-en-28-oic acid (pH 7.2, 22°C); 0.0153 mM for ethyl (2beta)-2-hydroxyolean-12-en-28-oate (pH 7.2, 22°C); 0.0161 mM for benzyl 3beta-(4-nitrobenzoyloxy)olean-12-en-28-oate (pH 7.2, 22°C); 0.0161 mM for (2alpha)-3-hydroxyolean-12-en-28-oic acid (pH 7.2, 22°C); 0.0163 mM for benzyl (2Z)-2-(hydroxyimino)olean-12-en-28-oate (pH 7.2, 22°C); 0.0175 mM for benzyl (3beta)-3-[([4-[(4-[(2S)-2-[(tert-butoxycarbonyl)amino]-3-methoxy-3-oxopropyl]phenoxy)methyl]-1H-1,2,3-triazol-1-yl]acetyl)oxy]olean-12-en-28-oate (pH 7.2, 22°C); 0.0186 mM for 2,3,4,6-tetra-O-acetyl-1-O-[(2alpha,3beta)-2,3-dihydroxy-28-oxoolean-12-en-28-yl]-beta-D-glucopyranose (pH 7.2, 22°C); 0.0201 mM for benzyl 3beta-(2-(diethylamino)acetoxy)olean-12-en-28-oate (pH 7.2, 22°C)
IC50: 0.0202 mM for benzyl (2Z)-2-(hydroxyimino)urs-12-en-28-oate (pH 7.2, 22°C); 0.0206 mM for (2beta)-2-hydroxyurs-12-en-28-oic acid (pH 7.2, 22°C); 0.0207 mM for [1-(6-[4-[(acetyloxy)methyl]-1H-1,2,3-triazol-1-yl]hexyl)-1H-1,2,3-triazol-4-yl]methyl (3b)-3-hydroxyolean-12-en-28-oate (pH 7.2, 22°C); 0.0223 mM for benzyl (2beta)-2-hydroxyurs-12-en-28-oate (pH 7.2, 22°C); 0.0225 mM for 2-ethoxy-2-oxoethyl (2beta)-2-hydroxyolean-12-en-28-oate (pH 7.2, 22°C); 0.0227 mM for (2beta)-3-hydroxyolean-12-en-28-oic acid (pH 7.2, 22°C); 0.0231 mM for prop-2-en-1-yl (2beta)-2-hydroxyolean-12-en-28-oate (pH 7.2, 22°C); 0.0239 mM for methyl (2S)-[[(2alpha,3beta)-2,3-bis(acetyloxy)-28-oxours-12-en-28-yl]amino](phenyl)ethanoate (pH 7.2, 22°C); 0.0242 mM for benzyl 2-oxours-12-en-28-oate (pH 7.2, 22°C); 0.0251 mM for (4aS,6aS,6bR,8aR,14aR,14bR,16bS)-2,2,6a,6b,9,9,14a-heptamethyl-1,3,4,5,6,6a,6b,7,8,8a,9,14,14a,14b,15,16b-hexadecahydrochryseno[1,2-g]quinoxaline-4a(2H)-carboxylic acid (pH 7.2, 22°C); 0.0252 mM for (2alpha,3beta)-2,3-bis(butanoyloxy)olean-12-en-28-oic acid (pH 7.2, 22°C); 0.0254 mM for 2-bromoethyl (2beta)-2-hydroxyolean-12-en-28-oate (pH 7.2, 22°C); 0.0256 mM for 2-(phenylamino)ethyl (3beta)-3-hydroxyurs-12-en-28-oate (pH 7.2, 22°C); 0.0273 mM for propyl (2beta)-2-hydroxyolean-12-en-28-oate (pH 7.2, 22°C); 0.0277 mM for benzyl (3beta)-3-[[(4-[[(phenylacetyl)oxy]methyl]-1H-1,2,3-triazol-1-yl)acetyl]oxy]olean-12-en-28-oate (pH 7.2, 22°C); 0.0281 mM for methyl (2beta)-2-hydroxyolean-12-en-28-oate (pH 7.2, 22°C); 0.0281 mM for 6-[(4-methylphenyl)amino]hexyl (3beta)-3-hydroxyolean-12-en-28-oate (pH 7.2, 22°C); 0.029 mM for 2-oxours-12-en-28-oic acid (pH 7.2, 22°C); 0.0309 mM for (3beta)-3-[[(4-[[(phenylacetyl)oxy]methyl]-1H-1,2,3-triazol-1-yl)acetyl]oxy]olean-12-en-28-oic acid (pH 7.2, 22°C)
Subunits: dimer
pH optimum: 7.2 (assay at)
Temperature optimum: 22 °C (assay at)
Application: drug development (pentacyclic triterpenes, as inhibitors of glycogen phosphorylase, hold promise for the treatment of type-2 diabetes and other diseases with disorders in glycogen metabolism)
Names used: glycogen phosphorylase; GPb

Kantsadi, A.L.; Manta, S.; Psarra, A.M.; Dimopoulou, A.; Kiritsis, C.; Parmenopoulou, V.; Skamnaki, V.T.; Zoumpoulakis, P.; Zographos, S.E.; Leonidas, D.D.; Komiotis, D. The binding of C5-alkynyl and alkylfurano[2,3-d]pyrimidine glucopyranonucleosides to glycogen phosphorylase b: synthesis, biochemical and biological assessment (2012), Eur. J. Med. Chem., 54, 740-749.
Organisms: Oryctolagus cuniculus
Natural substrates and products: [(1->4)-alpha-D-glucosyl]n + phosphate <=> [(1->4)-alpha-D-glucosyl]n-1 + alpha-D-glucose 1-phosphate
Activators (+): AMP
Inhibitors (-): 1-(beta-D-glucopyranosyl)-5-(hept-1-yn-1-yl)uracil; 1-(beta-D-glucopyranosyl)-5-(pent-1-yn-1-yl)uracil; 1-(beta-D-glucopyranosyl)-5-ethynyluracil (cytotoxic effect on Hep-G2 cells); 1-(beta-D-glucopyranosyl)-5-iodouracil; 3-(beta-D-glucopyranosyl)-6-pentyl-2,3-dihydro-furano-[2,3-d]pyrimidin-2-one; 3-(beta-D-glucopyranosyl)-6-propyl-2,3-dihydro-furano-[2,3-d]pyrimidin-2-one; alpha-D-glucose (physiological inhibitor); synthesis of glucopyranonucleosides in the 5-alkynyl- and 6-alkylfurano[2,3-d]pyrimidine series, overview
Ki: 0.001 mM for 1-(beta-D-glucopyranosyl)-5-iodouracil (pH 6.8, 30°C); 0.0047 mM for 1-(beta-D-glucopyranosyl)-5-ethynyluracil (pH 6.8, 30°C); 0.0324 mM for 3-(beta-D-glucopyranosyl)-6-propyl-2,3-dihydro-furano-[2,3-d]pyrimidin-2-one (pH 6.8, 30°C); 0.0334 mM for 3-(beta-D-glucopyranosyl)-6-pentyl-2,3-dihydro-furano-[2,3-d]pyrimidin-2-one (pH 6.8, 30°C); 0.303 mM for 1-(beta-D-glucopyranosyl)-5-(pent-1-yn-1-yl)uracil (pH 6.8, 30°C); 1.7 mM for alpha-D-glucose (pH 6.8, 30°C); 3.204 mM for 1-(beta-D-glucopyranosyl)-5-(hept-1-yn-1-yl)uracil (pH 6.8, 30°C)
Function: structural analysis of molecular elements that govern molecular recognition by the catalytic site of the enzyme with emphasis in the beta-pocket environment, overview
Source tissue: muscle
pH optimum: 6.8 (assay at)
Temperature optimum: 30 °C (assay at)
Names used: glycogen phosphorylase b; GPb

Vornanen, M.; Haverinen, J. Seasonality of glycogen phosphorylase activity in crucian carp (Carassius carassius L.) (2011), J. Comp. Physiol. B, 181, 917-926.
Organisms: Carassius carassius
Natural substrates and products: [(1->4)-alpha-D-glucosyl]n + phosphate <=> [(1->4)-alpha-D-glucosyl]n-1 + alpha-D-glucose 1-phosphate
Activators (+): AMP; anoxia (or ischemia) results in the rapid activation of glycogen phosphorylase
Function: the glycogen phosphorylase dimer can exist in either in unphosphorylated glycogen phosphorylase b or phosphorylated glycogen phosphorylase a form depending on hormonal activation of kinase/phosphatase reactions; physiological function (glycogen phosphorylase is a rate-limiting enzyme of glycogen degradation)
Source tissue: brain; heart; liver; when seasonal temperature changes are taken into account, the activity of GP during the anoxic midwinter is only 4-6% of its summer time activity in the muscle, heart and liver, and 13% in brain; muscle
Post-translational modification: phosphoprotein (the glycogen phosphorylase dimer can exist in either in unphosphorylated glycogen phosphorylase b or phosphorylated glycogen phosphorylase a form depending on hormonal activation of kinase/phosphatase reactions)
pH optimum: 6.1 (assay at)
Temperature optimum: 25 °C
Temperature range: 5-35 °C (in the tissues, except the gill, the basal and total activities of glycogen phosphorylase increase from 5 to 25°C, but less steeply between 5 and 15°C than between 15 and 25°C, inactivation starts above 25°C)
Names used: glycogen phosphorylase; GPA; GPb

Ye, X.; Rollin, J.; Zhang, Y. Thermophilic alpha-glucan phosphorylase from Clostridium thermocellum: cloning, characterization and enhanced thermostability (2010), J. Mol. Catal. B, 65, 110-116.
Organisms: Acetivibrio thermocellus, Acetivibrio thermocellus ATCC 27405
Protein: ORF Cthe0357 [Acetivibrio thermocellus, Acetivibrio thermocellus ATCC 27405]
Natural substrates and products: [(1->4)-alpha-D-glucosyl]n + phosphate <=> [(1->4)-alpha-D-glucosyl]n-1 + alpha-D-glucose 1-phosphate [Acetivibrio thermocellus, Acetivibrio thermocellus ATCC 27405]
Substrates and products: dextrin DP13 + alpha-D-glucose 1-phosphate <=> dextrin DP14 + phosphate (prolongation of the dextrin molecule with one glucose monomer) [Acetivibrio thermocellus, Acetivibrio thermocellus ATCC 27405]; dextrin DP14 + phosphate <=> dextrin DP13 + alpha-D-glucose 1-phosphate [Acetivibrio thermocellus, Acetivibrio thermocellus ATCC 27405]; dextrin DP18 + alpha-D-glucose 1-phosphate <=> dextrin DP19 + phosphate (prolongation of the dextrin molecule with one glucose monomer) [Acetivibrio thermocellus]; dextrin DP19 + phosphate <=> dextrin DP18 + alpha-D-glucose 1-phosphate [Acetivibrio thermocellus]; dextrin DP3 + alpha-D-glucose 1-phosphate <=> dextrin DP4 + phosphate (prolongation of the dextrin molecule with one glucose monomer) [Acetivibrio thermocellus]; dextrin DP4 + phosphate <=> dextrin DP3 + alpha-D-glucose 1-phosphate [Acetivibrio thermocellus]; broad substrate specificities for different chain length dextrins and soluble starch, enzyme efficiency on dextrin DP4 is approximately 5fold lower than that on dextrin DP14 although kcat on dextrin DP4 is higher than on dextrin DP14 [Acetivibrio thermocellus, Acetivibrio thermocellus ATCC 27405]; starch + alpha-D-glucose 1-phosphate <=> starch + phosphate (prolongation of the starch molecule with one glucose monomer) [Acetivibrio thermocellus, Acetivibrio thermocellus ATCC 27405]
Metals and ions: Mg2+ (activates at 1 mM) [Acetivibrio thermocellus]; the enzyme is not affected by 1 mM of Ca2+, Cu2+, Zn2+, and Ni2+ [Acetivibrio thermocellus]
Activators (+): AMP (slight activation) [Acetivibrio thermocellus]; DTT (activates) [Acetivibrio thermocellus]
Inhibitors (-): EDTA (slight activation) [Acetivibrio thermocellus]; Mn2+ (strong inhibition at 1 mM) [Acetivibrio thermocellus]
KM: 0.054 mM for alpha-D-glucose 1-phosphate (pH 6.8, 50°C, synthesis reaction) [Acetivibrio thermocellus]; 0.3 mM for starch (pH 7.2, 50°C, degradation reaction) [Acetivibrio thermocellus]; 0.39 mM for dextrin DP19 (pH 7.2, 50°C, degradation reaction) [Acetivibrio thermocellus]; 0.73 mM for dextrin DP14 (pH 7.2, 50°C, degradation reaction) [Acetivibrio thermocellus]; 1.2 mM for dextrin DP14 (pH 6.8, 50°C, synthesis reaction) [Acetivibrio thermocellus]; 1.5 mM for starch (pH 6.8, 50°C, synthesis reaction) [Acetivibrio thermocellus]; 1.8 mM for dextrin DP4 (pH 7.2, 50°C, degradation reaction) [Acetivibrio thermocellus]; 1.9 mM for dextrin DP19 (pH 6.8, 50°C, synthesis reaction) [Acetivibrio thermocellus]; 7.7 mM for phosphate (pH 7.2, 50°C, degradation reaction) [Acetivibrio thermocellus]; 17.1 mM for dextrin DP4 (pH 6.8, 50°C, synthesis reaction) [Acetivibrio thermocellus]
kcat: 2.1 s-1 for starch (pH 6.8, 50°C, synthesis reaction) [Acetivibrio thermocellus]; 3.6 s-1 for dextrin DP14 (pH 6.8, 50°C, synthesis reaction) [Acetivibrio thermocellus]; 4.2 s-1 for alpha-D-glucose 1-phosphate (pH 6.8, 50°C, synthesis reaction) [Acetivibrio thermocellus]; 6.3 s-1 for starch (pH 7.2, 50°C, degradation reaction) [Acetivibrio thermocellus]; 6.6 s-1 for dextrin DP19 (pH 6.8, 50°C, synthesis reaction) [Acetivibrio thermocellus]; 8.1 s-1 for dextrin DP19 (pH 7.2, 50°C, degradation reaction) [Acetivibrio thermocellus]; 8.2 s-1 for phosphate (pH 7.2, 50°C, degradation reaction) [Acetivibrio thermocellus]; 8.4 s-1 for dextrin DP4 (pH 7.2, 50°C, degradation reaction) [Acetivibrio thermocellus]; 9.3 s-1 for dextrin DP14 (pH 7.2, 50°C, degradation reaction) [Acetivibrio thermocellus]; 11 s-1 for dextrin DP4 (pH 6.8, 50°C, synthesis reaction) [Acetivibrio thermocellus]
kcat/KM: 0.64 mM-1 s-1 for dextrin DP4 (pH 6.8, 50°C, synthesis reaction) [Acetivibrio thermocellus]; 1.1 mM-1 s-1 for phosphate (pH 7.2, 50°C, degradation reaction) [Acetivibrio thermocellus]; 1.5 mM-1 s-1 for starch (pH 6.8, 50°C, synthesis reaction) [Acetivibrio thermocellus]; 3 mM-1 s-1 for dextrin DP14 (pH 6.8, 50°C, synthesis reaction) [Acetivibrio thermocellus]; 3.5 mM-1 s-1 for dextrin DP19 (pH 6.8, 50°C, synthesis reaction) [Acetivibrio thermocellus]; 4.7 mM-1 s-1 for dextrin DP4 (pH 7.2, 50°C, degradation reaction) [Acetivibrio thermocellus]; 7.7 mM-1 s-1 for alpha-D-glucose 1-phosphate (pH 6.8, 50°C, synthesis reaction) [Acetivibrio thermocellus]; 13 mM-1 s-1 for dextrin DP14 (pH 7.2, 50°C, degradation reaction) [Acetivibrio thermocellus]; 21 mM-1 s-1 for starch (pH 7.2, 50°C, degradation reaction) [Acetivibrio thermocellus]; 21 mM-1 s-1 for dextrin DP19 (pH 7.2, 50°C, degradation reaction) [Acetivibrio thermocellus]
Specific activity: 2.08 µmol/min/mg (purified recombinant detagged enzyme, pH 6.8, 50°C) [Acetivibrio thermocellus]; 2.22 µmol/min/mg (purified recombinant His-tagged enzyme, pH 6.8, 50°C) [Acetivibrio thermocellus]
pH optimum: 6-6.5 (synthesis direction) [Acetivibrio thermocellus]; 7-7.5 (degradation direction) [Acetivibrio thermocellus]
pH range: 4-10 (activity range) [Acetivibrio thermocellus]
Temperature optimum: 60 °C (synthesis direction) [Acetivibrio thermocellus]; 80 °C (degradation direction) [Acetivibrio thermocellus]
Temperature range: 20-90 °C (activity range) [Acetivibrio thermocellus]
Thermal stability: 40 °C (purified recombinant enzyme, loss of 10% activity within 120 min, stable) [Acetivibrio thermocellus]; 50 °C (half-life without additives is about 2 h, and is extended by 45fold to 90 h through a combined addition of 0.1 mM Mg2+, 5 mM DTT, 1% NaCl, 0.1% Triton X-100, and 1 mg/mL BSA) [Acetivibrio thermocellus]; 70 °C (purified recombinant enzyme, half-ife is about 40 min, inactivation after 120 min) [Acetivibrio thermocellus]; 80 °C (purified recombinant enzyme, loss of over 90% activity within 10 min, inactivation after 60 min) [Acetivibrio thermocellus]
Cloning: ORF Cthe0357, DNA and amino acid sequence determination and analysis, expression of C-terminally His-tagged enzyme in Escherichia coli, expression of cellulose-binding module-intein-alphaGP fusion protein [Acetivibrio thermocellus]
Purification: recombinant C-terminally His-tagged enzyme from Escherichia coli by nickel affinity chromatography, recombinant cellulose-binding moduleintein-alphaGP fusion protein by affinity adsorption on amorphous cellulose followed by intein self-cleavage [Acetivibrio thermocellus]
Names used: alpha-glucan phosphorylase [Acetivibrio thermocellus]; alphaGP [Acetivibrio thermocellus]

Tite, T.; Tomas, L.; Docsa, T.; Gergely, P.; Kovensky, J.; Gueyrard, D.; Wadouachi, A. Synthesis of N-aryl spiro-sulfamides as potential glycogen phosphorylase inhibitors (2012), Tetrahedron Lett., 53, 959-961.
Organisms: Oryctolagus cuniculus
Inhibitors (-): (5S,7R,8R,9S,10R)-8,9,10-tris(benzyloxy)-7-[(benzyloxy)methyl]-3-(4-methoxyphenyl)-6-oxa-2-thia-1,3-diazaspiro[4.5]decane 2,2-dioxide; (5S,7R,8R,9S,10R)-8,9,10-tris(benzyloxy)-7-[(benzyloxy)methyl]-3-(naphthalen-2-yl)-6-oxa-2-thia-1,3-diazaspiro[4.5]decane 2,2-dioxide; (5S,7R,8S,9S,10R)-7-(hydroxymethyl)-3-(4-methoxyphenyl)-6-oxa-2-thia-1,3-diazaspiro[4.5]decane-8,9,10-triol 2,2-dioxide; (5S,7R,8S,9S,10R)-7-(hydroxymethyl)-3-(5,6,7,8-tetrahydronaphthalen-2-yl)-6-oxa-2-thia-1,3-diazaspiro[4.5]decane-8,9,10-triol 2,2-dioxide; (5S,7R,8S,9S,10R)-7-(hydroxymethyl)-3-(naphthalen-2-yl)-6-oxa-2-thia-1,3-diazaspiro[4.5]decane-8,9,10-triol 2,2-dioxide; 1,5-anhydro-2,3,4,6-tetra-O-benzyl-1-methylidene-D-glucitol; 2,3,4,6-tetra-O-benzyl-1-C-(hydroxymethyl)-alpha-D-glucopyranose; 2,3,4,6-tetra-O-benzyl-1-C-(iodomethyl)-alpha-D-glucopyranose; 2,3,4,6-tetra-O-benzyl-1-C-({[(4-methylphenyl)sulfonyl]oxy}methyl)-alpha-D-glucopyranose; 2,3,4,6-tetra-O-benzyl-1-C-({[2-(1H-indol-3-yl)ethyl]amino}methyl)-alpha-D-glucopyranose; 2,3,4,6-tetra-O-benzyl-1-C-methyl-alpha-D-glucopyranose; 2,3,4,6-tetra-O-benzyl-1-C-[(chlorooxy)methyl]-alpha-D-glucopyranose; 2,3,4,6-tetra-O-benzyl-1-C-[(hydroxyamino)methyl]-alpha-D-glucopyranose; 2,3,4,6-tetra-O-benzyl-1-C-[(naphthalen-2-ylamino)methyl]-alpha-D-glucopyranose; 2,3,4,6-tetra-O-benzyl-1-C-[(pyridin-2-ylamino)methyl]-alpha-D-glucopyranose; 2,3,4,6-tetra-O-benzyl-1-C-{[(4-methoxyphenyl)amino]methyl}-alpha-D-glucopyranose; synthesis of C-glucosylated spiro-sulfamide enzyme inhibitors via nucleophilic displacement of 1-O-tosyl or 1-deoxy-1-iodo-alpha-D-gluco-hept-2-ulopyranose tetra-O-benzylated derivative using aryl amines, followed by the formation of the corresponding cyclic sulfamide, overview; tert-butyl (5S,7R,8R,9S,10R)-8,9,10-tris(benzyloxy)-7-[(benzyloxy)methyl]-3-(4-methoxyphenyl)-6-oxa-2-thia-1,3-diazaspiro[4.5]decane-1-carboxylate 2,2-dioxide; tert-butyl (5S,7R,8R,9S,10R)-8,9,10-tris(benzyloxy)-7-[(benzyloxy)methyl]-3-(naphthalen-2-yl)-6-oxa-2-thia-1,3-diazaspiro[4.5]decane-1-carboxylate 2,2-dioxide; tert-butyl (5S,7R,8R,9S,10R)-8,9,10-tris(benzyloxy)-7-[(benzyloxy)methyl]-6-oxa-2-thia-1,3-diazaspiro[4.5]decane-1-carboxylate 2,2-dioxide
Ki: 0.015 mM for (5S,7R,8S,9S,10R)-7-(hydroxymethyl)-3-(4-methoxyphenyl)-6-oxa-2-thia-1,3-diazaspiro[4.5]decane-8,9,10-triol 2,2-dioxide (pH and temperature not specified in the publication)
Source tissue: muscle
Names used: glycogen phosphorylase; glycogen phosphorylase b; rmGPb

Yu, J.P.; Ladapo, J.; Whitman, W.B. Pathway of glycogen metabolism in Methanococcus maripaludis (1994), J. Bacteriol., 176, 325-332.
Organisms: Methanococcus maripaludis
Activators (+): dithiothreitol (activity in undialyzed cell extracts is dependent on dithiothreitol)
Inhibitors (-): oxygen (activity in undialyzed cell extracts)
Specific activity: 0.0044 µmol/min/mg (pH 7.0, 37°C, activity in undialyzed cell extracts)
Function: physiological function (the enzyme is involved in glycogen catabolism)
pH optimum: 7 (assay at)
Temperature optimum: 37 °C (assay at)

Polyak, M.; Varga, G.; Szilagyi, B.; Juhasz, L.; Docsa, T.; Gergely, P.; Begum, J.; Hayes, J.M.; Somsak, L. Synthesis, enzyme kinetics and computational evaluation of N-(beta-D-glucopyranosyl) oxadiazolecarboxamides as glycogen phosphorylase inhibitors (2013), Bioorg. Med. Chem., 21, 5738-5747.
Organisms: Oryctolagus cuniculus
Protein: PYGM (P00489)
Inhibitors (-): synthesis, enzyme kinetics and computational evaluation of N-(beta-D-glucopyranosyl) oxadiazolecarboxamides as glycogen phosphorylase inhibitors, overview. The compounds have promising oral drug-like properties without any toxicity. No inhibition by N-(beta-D-glucopyranosyl)-5-(naphth-2-yl)-1,2,4-oxadiazol-3-carboxamide, N-(beta-D-glucopyranosyl)-3-(napht-2-yl)-1,2,4-oxadiazol-5-carboxamide, N-[3-(naphthalen-2-yl)-1,2-oxazole-5-carbonyl]-beta-D-glucopyranosylamine, and N-[1-(naphthalen-2-yl)-1H-1,2,3-triazole-4-carbonyl]-beta-D-glucopyranosylamine; N-(1-phenyl-1H-1,2,3-triazole-4-carbonyl)-beta-D-glucopyranosylamine; N-(3-phenyl-1,2-oxazole-5-carbonyl)-beta-D-glucopyranosylamine; N-(benzoylcarbamoyl)-beta-D-glucopyranosylamine; N-(beta-D-glucopyranosyl)-3-(napht-1-yl)-1,2,4-oxadiazol-5-carboxamide; N-(beta-D-glucopyranosyl)-3-phenyl-1,2,4-oxadiazol-5-carboxamide; N-(beta-D-glucopyranosyl)-5-(napht-1-yl)-1,3,4-oxadiazole-2-carboxamide; N-(beta-D-glucopyranosyl)-5-(naphth-1-yl)-1,2,4-oxadiazol-3-carboxamide; N-(beta-D-glucopyranosyl)-5-(naphth-2-yl)-1,3,4-oxadiazole-2-carboxamide; N-(beta-D-glucopyranosyl)-5-phenyl-1,2,4-oxadiazol-3-carboxamide; N-(beta-D-glucopyranosyl)-5-phenyl-1,3,4-oxadiazole-2-carboxamide; N-(naphthalene-1-carbonyl)-beta-D-glucopyranosylamine; N-(naphthalene-2-carbonyl)-beta-D-glucopyranosylamine; N-benzoyl-beta-D-glucopyranosylamine; N-[1-(naphthalen-1-yl)-1H-1,2,3-triazole-4-carbonyl]-beta-D-glucopyranosylamine; N-[3-(naphthalen-1-yl)-1,2-oxazole-5-carbonyl]-beta-D-glucopyranosylamine
Source tissue: skeletal muscle
Names used: glycogen phosphorylase b; GPb

Parmenopoulou, V.; Kantsadi, A.L.; Tsirkone, V.G.; Chatzileontiadou, D.S.; Manta, S.; Zographos, S.E.; Molfeta, C.; Archontis, G.; Agius, L.; Hayes, J.M.; Leonidas, D.D.; Komiotis, D. Structure based inhibitor design targeting glycogen phosphorylase B. Virtual screening, synthesis, biochemical and biological assessment of novel N-acyl-beta-D-glucopyranosylamines (2014), Bioorg. Med. Chem., 22, 4810-4825.
Organisms: Oryctolagus cuniculus, Rattus norvegicus, Rattus norvegicus Wistar
Protein: PYGM (P00489) [Oryctolagus cuniculus]; Pygl (P09811) [Rattus norvegicus, Rattus norvegicus Wistar]
Inhibitors (-): structure-based inhibitor design targeting glycogen phosphorylase b, virtual screening, synthesis, biochemical and biological assessment of N-acyl-beta-D-glucopyranosylamines, overview. In silico screening of 1888 N-acyl-beta-D-glucopyranosylamines putative enzyme inhibitors differing only in their R groups. Docking study for ligand binding affinities of the active sites and selection of six compounds and analysis of the inhibitory potency both in vitro and ex vivo [Oryctolagus cuniculus]; structure-based inhibitor design targeting glycogen phosphorylase b, virtual screening, synthesis, biochemical and biological assessment of N-acyl-beta-D-glucopyranosylamines, overview. Determination of the effects of the enzyme inhibitors on conversion of glycogen phosphorylase a to b [Rattus norvegicus]; N-[(2E)-3-(5,6,7,8-tetrahydronaphthalen-2-yl)prop-2-enoyl]-beta-D-glucopyranosylamine [Oryctolagus cuniculus]; N-[(2E)-3-(naphthalen-2-yl)prop-2-enoyl]-beta-D-glucopyranosylamine [Oryctolagus cuniculus]; N-[(2E)-3-([1,1'-biphenyl]-4-yl)prop-2-enoyl]-beta-D-glucopyranosylamine [Oryctolagus cuniculus]; N-[(2E)-3-[4-(propan-2-yl)phenyl]prop-2-enoyl]-beta-D-glucopyranosylamine [Oryctolagus cuniculus]; N-[(2R)-2-methyl-3-[4-(propan-2-yl)phenyl]propanoyl]-beta-D-glucopyranosylamine [Oryctolagus cuniculus]; N-[(3S)-3-(4-ethylphenyl)butanoyl]-beta-D-glucopyranosylamine [Oryctolagus cuniculus]; N-[[([1,1'-biphenyl]-4-yl)oxy]acetyl]-beta-D-glucopyranosylamine [Oryctolagus cuniculus]
Ki: 0.0035 mM for N-[(2E)-3-(naphthalen-2-yl)prop-2-enoyl]-beta-D-glucopyranosylamine (pH and temperature not specified in the publication) [Oryctolagus cuniculus]; 0.00498 mM for N-[(2E)-3-[4-(propan-2-yl)phenyl]prop-2-enoyl]-beta-D-glucopyranosylamine (pH and temperature not specified in the publication) [Oryctolagus cuniculus]; 0.00514 mM for N-[(2E)-3-([1,1'-biphenyl]-4-yl)prop-2-enoyl]-beta-D-glucopyranosylamine (pH and temperature not specified in the publication) [Oryctolagus cuniculus]; 0.00825 mM for N-[[([1,1'-biphenyl]-4-yl)oxy]acetyl]-beta-D-glucopyranosylamine (pH and temperature not specified in the publication) [Oryctolagus cuniculus]; 0.04868 mM for N-[(2E)-3-(5,6,7,8-tetrahydronaphthalen-2-yl)prop-2-enoyl]-beta-D-glucopyranosylamine (pH and temperature not specified in the publication) [Oryctolagus cuniculus]; 0.07529 mM for N-[(2R)-2-methyl-3-[4-(propan-2-yl)phenyl]propanoyl]-beta-D-glucopyranosylamine (pH and temperature not specified in the publication) [Oryctolagus cuniculus]; 0.3769 mM for N-[(3S)-3-(4-ethylphenyl)butanoyl]-beta-D-glucopyranosylamine (pH and temperature not specified in the publication) [Oryctolagus cuniculus]
Function: modeling of the glycogen phosphorylase b GPb receptor structure using the 2.15 A resolution GPb-N-4-phenylbenzoyl-2-N'-beta-D-glycopyrglycopyranosyl urea crystal complex, PDB ID 2QLN [Oryctolagus cuniculus]
Source tissue: hepatocyte [Rattus norvegicus]; skeletal muscle [Oryctolagus cuniculus]
Crystal structure: purified native muscle enzyme, soaking of crystals in a 5 mM inhibitor solution in 10 mM sodium N,N-bis(2-hydroxyethyl)-2-aminoethanesulfonate, pH 6.7, containing 0.1 mM EDTA, and 0.02% w/v sodium azide at room temperature for 2 h prior to data collection, X-ray diffraction structure determination and analysis at 1.85-2.15 A resolution [Oryctolagus cuniculus]
Purification: native enzyme from skeletal muscle [Oryctolagus cuniculus]
Application: drug development (the enzyme is an important target for is a validated target for the development of type 2 diabetes treatments and the discovery of hypoglycaemic agents, both synthetic and natural) [Oryctolagus cuniculus, Rattus norvegicus]
Names used: glycogen phosphorylase b [Oryctolagus cuniculus, Rattus norvegicus]; GPb [Oryctolagus cuniculus]